MNXR160160: reaction in the MetaNetX namespace

Reaction: decanoyl-CoA (MNXM1092836) + acetyl-CoA (MNXM1104266) = 3-oxo-dodecanoyl-coa (MNXM1093499) + CoA (MNXM727276)
Not balanced or not checked.
Compounds:
- decanoyl-CoA (MNXM1092836; chebi:61430), C31H50N7O17P3S, charge -4, SMILES CCCCCCCCCC(=O)SCCNC(=O)CCNC(=O)[C@H](O)C(C)(C)COP(=O)([O-])OP(=O)([O-])OC[C@H]1O[C@@H](N2C=NC3=C2N=CN=C3N)[C@H](O)[C@@H]1OP(=O)([O-])[O-]
- acetyl-CoA (MNXM1104266; chebi:57288), C23H34N7O17P3S, charge -4, SMILES CC(=O)SCCNC(=O)CCNC(=O)[C@H](O)C(C)(C)COP(=O)([O-])OP(=O)([O-])OC[C@H]1O[C@@H](N2C=NC3=C2N=CN=C3N)[C@H](O)[C@@H]1OP(=O)([O-])[O-]
- 3-oxo-dodecanoyl-coa (MNXM1093499; biggM:oxo3dodeccoa)
- CoA (MNXM727276; chebi:57287), C21H32N7O16P3S, charge -4, SMILES CC(C)(COP(=O)([O-])OP(=O)([O-])OC[C@H]1O[C@@H](N2C=NC3=C2N=CN=C3N)[C@H](O)[C@@H]1OP(=O)([O-])[O-])[C@@H](O)C(=O)NCCC(=O)NCCS

The same reaction in each source database:
- BiGG ODCOA: Acetyl-CoA + Decanoyl-CoA = Coenzyme A + 3-oxo-dodecanoyl-coa
